# muscle associated receptor tyrosine kinase
Class: catalytic receptor
Family: Type IX RTKs: MuSK
Genes: human MUSK; mouse Musk; rat Musk

Ligands:
- compound 1d [PMID: 21493067] (inhibitor, inhibition; pIC50 6.7; human; PMID 21493067)
- compound 25 [PMID: 17935989] (inhibitor, inhibition; pKi 5.8; human; PMID 17935989)